Pathway figure: The auxin biosynthesis pathways identified in plants: Solid arrows indicate pathways in which the enzymes, genes, or intermediates are known, and dashed arrows indicate pathways that are not well defined
Paper: The Roles of Auxin Biosynthesis YUCCA Gene Family in Plants. Xu Cao, et al. Int J Mol Sci. 2019 Dec;20(24):6343. PMC6941117, F1
Automatic matches of the figure's words to Homo sapiens gene names (unchecked): PRDX2, INS, TRA, LGSN, ADM2, DGCR2

Caption: The auxin biosynthesis pathways identified in plants: Solid arrows indicate pathways in which the enzymes, genes, or intermediates are known, and dashed arrows indicate pathways that are not well defined. The TRYPTOPHAN AMINOTRANSFERASE OF ARABIDOPSIS /YUCCA (TAA/YUC) pathway is depicted in red. Gene abbreviations of the enzymes catalyzing the metabolic reactions are given in blue upper-case italics. AMI1: amidase 1; ANT: anthranilate; ASA1: anthranilate synthase α subunit 1; ASB1: anthranilate synthase β subunit 1; CYP71A13: indoleacetaldoxime dehydratase 71A13; CYP79B: cytochrome P450 monooxygenase 79B; ESM: epithiospecifier modifier; ESP: epithiospecifier; IAA: indole-3-acetic acid; IAAld: indole-3-acetaldehyde; IAM: indole-3-acetamide; IAN: indole-3-acetonitrile; IAOx: indole-3-acetaldoxime; IGP: indole-3-glycerol phosphate; IGs: indole glucosinolates; INS: indole synthase; IPyA: indole-3-pyruvic acid; l-Trp: l-tryptophan; NITs: nitrilase; SUR: S-alkyl-thiohydroximate lyase; TAA1: tryptophan aminotransferase of Arabidopsis 1; TARs: tryptophan aminotransferases; TDCs: tryptophan decarboxylases; TGG: myrosinase; TRA: tryptamine; TSA: tryptophan synthase subunit A; TSB: tryptophan synthase subunit B; UGT74B1: UDP-glycosyltransferase 74B1; YUCs: YUCCAs.
